One subsystem of OptFlux repository model iTO977, a genome-scale metabolic model of Saccharomyces cerevisiae S288C: 1 reaction and 1 gene.

1. xylitol dehydrogenase (D-xyulose-forming)
   NAD(+)_C21H27N7O14P2 + Xylitol_C5H12O5 => NADH_C21H29N7O14P2 + D-xylulose_C5H10O5  (cytoplasm)
   Genes: XYL2

Subsystem: Xylose Metabolism